Regulog: MetR - Shewanellaceae
Species: Shewanellaceae
Database: RegPrecise 3
Biological process: Methionine biosynthesis
Effector: Homocysteine
Regulator family: LysR
Regulator type: Transcription factor
Regulation mode: activator (repressor)
Genomes: Shewanella sp MR-4 (7 genes); Shewanella sp MR-7 (7 genes); Shewanella sp ANA-3 (7 genes); Shewanella oneidensis MR-1 (7 genes); Shewanella piezotolerans WP3 (4 genes); Shewanella denitrificans OS217 (6 genes); Shewanella frigidimarina NCIMB 400 (4 genes); Shewanella putrefaciens CN-32 (7 genes); Shewanella loihica PV-4 (6 genes); Shewanella baltica OS155 (7 genes); Shewanella amazonensis SB2B (5 genes); Shewanella sp W3-18-1 (7 genes); Shewanella woodyi ATCC 51908 (2 genes); Shewanella pealeana ATCC 700345 (5 genes); Shewanella sediminis HAW-EB3 (5 genes); Shewanella halifaxensis HAW-EB4 (4 genes)
Most common sites: TTGAAATCAATTCGG, CCGAATTGATTTCAA, GTGAATTTCGCTCAT, ATGAGCGAAATTCAC, ATGAGATGATTTCAT, TTGAGGCAAACTCAT

Regulated gene orthologs, most conserved first:
- metR (Homocysteine-responsive transcriptional regulator of methionine metabolism, LysR family): 16 of 16 genomes (Shewmr4_3300, Shewmr7_0653, Shewana3_3470, SO0817, swp_1138, Sden_0731, Sfri_0826, Sputcn32_3173, Shew_2987, Sbal_0666, Sama_2628, Sputw3181_0770, Swoo_3732, Spea_3203, Ssed_3556, Shal_3283)
- glyA (Serine hydroxymethyltransferase (EC 2.1.2.1)): 15 of 16 genomes (Shewmr4_1094, Shewmr7_1160, Shewana3_1094, SO3471, swp_1337, Sfri_1033, Sputcn32_2780, Shew_1185, Sbal_3162, Sama_1014, Sputw3181_1232, Swoo_1380, Spea_1160, Ssed_1271, Shal_1203)
- ilvI (Acetolactate synthase large subunit (EC 2.2.1.6)): 15 of 16 genomes (Shewmr4_1750, Shewmr7_1830, Shewana3_2269, SO2279, swp_2842, Sden_2122, Sfri_1628, Sputcn32_2138, Shew_1776, Sbal_2386, Sama_2018, Sputw3181_1873, Spea_1911, Ssed_2666, Shal_2387)
- ilvH (Acetolactate synthase small subunit (EC 2.2.1.6)): 15 of 16 genomes (Shewmr4_1749, Shewmr7_1829, Shewana3_2270, SO2278, swp_2843, Sden_2123, Sfri_1627, Sputcn32_2139, Shew_1775, Sbal_2387, Sama_2019, Sputw3181_1872, Spea_1910, Ssed_2667, Shal_2388)
- metE (5-methyltetrahydropteroyltriglutamate--homocysteine methyltransferase (EC 2.1.1.14)): 12 of 16 genomes (Shewmr4_3299, Shewmr7_0654, Shewana3_3469, SO0818, Sden_0732, Sputcn32_3172, Shew_2986, Sbal_0667, Sama_2627, Sputw3181_0771, Spea_3202, Ssed_3555)
- luxS (S-ribosylhomocysteine lyase (EC 4.4.1.21) / Autoinducer-2 production protein LuxS): 9 of 16 genomes (Shewmr4_0934, Shewmr7_0972, Shewana3_0936, SO1101, Sden_0981, Sputcn32_0938, Shew_2882, Sbal_0922, Sputw3181_3238)
- metC (Cystathionine beta-lyase (EC 4.4.1.8)): 7 of 16 genomes (Shewmr4_2204, Shewmr7_2281, Shewana3_2414, SO2191, Sputcn32_1736, Sbal_1838, Sputw3181_2289)
- mdeA (Methionine gamma-lyase (EC 4.4.1.11)): 1 of 16 genomes (Sden_2521)
